# Melanin-concentrating hormone receptor 1 (gene MCHR1, UniProt P97639, HMDBP13927); also called MCH receptor 1, MCH-R1, MCHR-1, G-protein coupled receptor 24, MCH-1R, SLC-1, Somatostatin receptor-like protein, MCH1R, MCHR

Organism: Rattus norvegicus
Specific function: Receptor for melanin-concentrating hormone, coupled to G proteins that inhibit adenylyl cyclase.
Domains: 7tm_1 (PF00001)

## Associated metabolites
Melanin-concentrating hormone

## Pathways
Neuroactive ligand-receptor interaction (map04080)

## Gene Ontology
Biological process: neuropeptide signaling pathway; cell surface receptor signaling pathway; positive regulation of calcium ion transport; elevation of cytosolic calcium ion concentration
Cellular component: integral to plasma membrane; non-motile cilium; ciliary membrane; neuron projection; cilium; plasma membrane
Molecular function: hormone binding; protein C-terminus binding; G protein-coupled receptor activity; peptide binding; receptor binding; melanin-concentrating hormone receptor activity; neuropeptide binding

## References
PMID 8977118, PMID 15057822, PMID 9531978, PMID 10559938, PMID 10421368